L-histidine biosynthesis in Synechococcus sp. (strain CC9605)

Class: Amino-acid biosynthesis

Sub-pathway: L-histidine from 5-phospho-alpha-D-ribose 1-diphosphate
Step 1 of 9: ATP phosphoribosyltransferase, gene hisG (Syncc9605_0967), UniProt Q3AL07, EC 2.4.2.17
  1-(5-phospho-beta-D-ribosyl)-ATP + diphosphate = 5-phospho-alpha-D-ribose 1-diphosphate + ATP [RHEA:18473]
  Location: Cytoplasm
  Function: Catalyzes the condensation of ATP and 5-phosphoribose 1-diphosphate to form N'-(5'-phosphoribosyl)-ATP (PR-ATP). Has a crucial role in the pathway because the rate of histidine biosynthesis seems to be controlled primarily by regulation of HisG enzymatic activity.
  Evidence for the pathway: by sequence model
Step 1 of 9: ATP phosphoribosyltransferase regulatory subunit, gene hisZ (Syncc9605_1402), UniProt Q3AJS6
  Location: Cytoplasm
  Function: Required for the first step of histidine biosynthesis. May allow the feedback regulation of ATP phosphoribosyltransferase activity by histidine.
  Evidence for the pathway: by sequence model
Step 4 of 9: 1-(5-phosphoribosyl)-5-[(5-phosphoribosylamino)methylideneamino] imidazole-4-carboxamide isomerase, gene hisA (Syncc9605_1876), UniProt Q3AIG3, EC 5.3.1.16
  1-(5-phospho-beta-D-ribosyl)-5-[(5-phospho-beta-D-ribosylamino)methylideneamino]imidazole-4-carboxamide = 5-[(5-phospho-1-deoxy-D-ribulos-1-ylimino)methylamino]-1-(5-phospho-beta-D-ribosyl)imidazole-4-carboxamide [RHEA:15469]
  Location: Cytoplasm
  Evidence for the pathway: by sequence model
Step 5 of 9: Imidazole glycerol phosphate synthase subunit HisF, gene hisF (Syncc9605_0808), UniProt Q3ALF6, EC 4.3.2.10
  5-[(5-phospho-1-deoxy-D-ribulos-1-ylimino)methylamino]-1-(5-phospho-beta-D-ribosyl)imidazole-4-carboxamide + L-glutamine = D-erythro-1-(imidazol-4-yl)glycerol 3-phosphate + 5-amino-1-(5-phospho-beta-D-ribosyl)imidazole-4-carboxamide + L-glutamate + H(+) [RHEA:24793]
  Location: Cytoplasm
  Function: IGPS catalyzes the conversion of PRFAR and glutamine to IGP, AICAR and glutamate. The HisF subunit catalyzes the cyclization activity that produces IGP and AICAR from PRFAR using the ammonia provided by the HisH subunit.
  Evidence for the pathway: by sequence model
Step 5 of 9: Imidazole glycerol phosphate synthase subunit HisH, gene hisH (Syncc9605_1946), UniProt Q3AI95, EC 4.3.2.10, 3.5.1.2
  5-[(5-phospho-1-deoxy-D-ribulos-1-ylimino)methylamino]-1-(5-phospho-beta-D-ribosyl)imidazole-4-carboxamide + L-glutamine = D-erythro-1-(imidazol-4-yl)glycerol 3-phosphate + 5-amino-1-(5-phospho-beta-D-ribosyl)imidazole-4-carboxamide + L-glutamate + H(+) [RHEA:24793]
  L-glutamine + H2O = L-glutamate + NH4(+) [RHEA:15889]
  Location: Cytoplasm
  Evidence for the pathway: by sequence model
Step 6 of 9: Imidazoleglycerol-phosphate dehydratase, gene hisB (Syncc9605_0220), UniProt Q3AN36, EC 4.2.1.19
  D-erythro-1-(imidazol-4-yl)glycerol 3-phosphate = 3-(imidazol-4-yl)-2-oxopropyl phosphate + H2O [RHEA:11040]
  Location: Cytoplasm
  Evidence for the pathway: by sequence model
